One subsystem of Bordbar2011_TissueSpecific-Hepatocyte_MetabolicNetwork (BioModels MODEL1111070001), a genome-scale metabolic model of Homo sapiens: 1 reaction and 3 genes.

reaction | equation | compartment | EC | gene rule | PMID
glycogen phosphorylase | Glycogen C6H10O5 + Phosphate → D-Glucose 1-phosphate | cytoplasm | - | NM_005609.1 or NM_002862.3 or NM_002863.3 | -

Subsystem: Starch and Sucrose Metabolism